methacrylyl-coenzyme A
Homo sapiens, Comparative Toxicogenomics Database, MeSH C035909

Interactions in context:
- ECHS1 gene mutant form results in increased abundance of methacrylyl-coenzyme A (PMID 25125611)
- HIBCH gene mutant form results in increased abundance of methacrylyl-coenzyme A (PMID 25125611)
